Aminosugars metabolism in Plasmodium falciparum 3D7
Subsystem of iAM_Pf480, a genome-scale metabolic model of Plasmodium falciparum 3D7. It holds 2 reactions and 1 gene.
The model file names no subsystems; reactions are grouped by the subsystem or pathway that their identifiers have in BiGG, VMH, KEGG or MetaCyc, so a group may be only a fragment of its pathway.

- Acetyl-CoA + D-Glucosamine 6-phosphate <=> N-Acetyl-D-glucosamine 6-phosphate + CoA + H+ in the cytosol. N acetylglucosamine 6 phosphate synthase (EC 2.3.1.4), no gene assigned. Rhea 10292, 10295; KEGG R02058; MetaNetX MNXR95248.
- N-Acetyl-D-glucosamine 6-phosphate <=> N-Acetyl-D-glucosamine 1-phosphate in the cytosol. Phosphoacetylglucosamine mutase (EC 5.4.2.3), encoded by PAGM. MetaNetX MNXR95250.